Automatic matches of the figure's words to Homo sapiens gene names (unchecked): TRAF2, TRAF3, LTB, LTA, LTBR, CD40, RELB
Automatic matches of the figure's words to Mus musculus gene names (unchecked): Traf2, Traf3, Ltb, Lta, Ltbr, Cd40, Relb

Caption: The non-canonical NF-κB signaling pathway. Under physiological conditions, the non-canonical NF-κB signaling pathway is inactivated because of the low levels of NIK protein, which is due to TRAF2-, TRAF3-, and cIAP1/2- mediated ubiquitination and degradation. Under stress or pathological conditions, elevated cytokines such as BAFF, CD40L, CD30L, LTα/β/LIGHT, OX40L, RANKL, and TWEAK bind to their receptors BAFFR, CD40, CD30, LTβR, OX40, RANK, and Fn14, respectively, which recruit TRAF2, TRAF3, and cIAP1/2, causing their ubiquitination and degradation. NIK protein levels are increased, and NIK phosphorylates IKKα and NF-κB2, leading to p100- to p52- processing. p52 and RELB form heterodimers and enter the nucleus to perform their function by activating gene transcription. BAFF: B-cell-activating factor; CD40L: CD40 ligand; CD30L: CD30 ligand; LTα/β: lymphotoxin alpha/beta; OX40L: OX40 ligand; RANKL: receptor activator of NF-κB ligand; TWEAK: tumor necrosis factor-like weak inducer of apoptosis; BAFFR: B-cell-activating factor receptor; LTβR: lymphotoxin beta receptor; RANK: receptor activator of NF-κB; Fn14: FGF-inducible 14; TRAF2: TNF-receptor associated factor 2; TRAF3: TNF-receptor associated factor 3;cIAP1/2: cellular inhibitor of apoptosis 1/2; Ub: ubiquitin; NIK: NF-κB-inducing kinase; IKKα: inhibitory kappa B kinase alpha.
Paper: Progress and Prospects of Non-Canonical NF-κB Signaling Pathway in the Regulation of Liver Diseases. Li Tao, et al. Molecules. 2022 Jul;27(13):4275. PMC9268066, F1
Pathway figure: Progress and Prospects of Non-Canonical NFKB Signaling Pathway in the Regulation of Liver Diseases
